Organism: Mus musculus

Receptors in cell-cell communication lists:
Ager (Advanced glycation end product-specific receptor): listed by ConnectomeDB2025; inferred from the human pair; PMID 14623906

Ligand: Itgax
Protein name: Integrin alpha-X